Ankrah2021 - Genome scale metabolic model of Drosophila gut microbe Lactobacillus brevis (BioModels MODEL2002040005): Propanoate metabolism
Organism: Levilactobacillus brevis
8 reactions and 11 genes.

- Acetol + H+ + NADH => (R)-Propane-1,2-diol + NAD+ in the cytoplasm. Aldose reductase (acetol) (EC 1.1.1.6), encoded by LbDm2_1730.
- (R)-Propane-1,2-diol => H2O + Propanal in the cytoplasm. Propanediol dehydratase (EC 4.2.1.28), encoded by LbDm2_0828 and LbDm2_0829 and LbDm2_0830.
- H2O + NAD+ + Propanal => 2 H+ + NADH + Propionate (n-C3:0) in the cytoplasm. Aldehyde dehydrogenase  propanal  NAD (EC 1.2.1.87), encoded by LbDm2_0840.
- ATP + Propionate (n-C3:0) <=> ADP + Propanoyl phosphate in the cytoplasm. Propionate kinase (EC 2.7.2.1), encoded by LbDm2_0737 or LbDm2_2108 or LbDm2_2108.
- H2 + 2 H+ + NADH + Propionate (n-C3:0) => H2O + NAD+ + Propane-1-ol in the cytoplasm. PPDDH (EC 1.1.1.202), encoded by LbDm2_0841 or LbDm2_1760.
- CoA + NAD+ + Propanal => H+ + NADH + Propanoyl-CoA in the cytoplasm. Methylmalonate-semialdehyde dehydrogenase (propanol) (EC 1.2.1.87), encoded by LbDm2_0840.
- Phosphate + Propanoyl-CoA => CoA + Propanoyl phosphate in the cytoplasm. Phosphate acetyltransferase (EC 2.3.1.8), encoded by LbDm2_0567.
- Propane-1,3-diol + NAD+ <=> 3-Hydroxypropanal + H+ + NADH in the cytoplasm. PPN13D (EC 1.1.1.202), encoded by LbDm2_2095.

Genes: LbDm2_0737, LbDm2_2108, LbDm2_0567, LbDm2_0840, LbDm2_1730, LbDm2_0828, LbDm2_0829, LbDm2_0830, LbDm2_0841, LbDm2_1760, LbDm2_2095